Organism: Homo sapiens

Regulation collected from pathway and interaction resources:
- Binding partners, no direction known: TRAF4 [HuRI, IntAct; PMID 25416956, 32296183]; ZNF212 [Lit-BM-17, SPIKE; PMID 18255255]

Intercellular roles and location: intracellular

Target: ZNF3
Identifier: P17036
Protein name: Zinc finger protein 3